a 1-acyl-sn-glycero-3-phosphoethanolamine + sn-glycerol 3-phosphocholine = sn-glycero-3-phosphoethanolamine + a 2-acyl-sn-glycero-3-phosphocholine
Rhea reaction RHEA:78191

Left side:
- a 1-acyl-sn-glycero-3-phosphoethanolamine [1-acyl-sn-glycero-3-phosphoethanolamine zwitterion]: CHEBI:64381; formula C6H13NO7PR, charge 0; SMILES [1*]C(=O)OC[C@@H](O)COP(=O)([O-])OCC[NH3+]
- sn-glycerol 3-phosphocholine [choline alfoscerate]: CHEBI:16870; formula C8H20NO6P, charge 0; SMILES C[N+](C)(C)CCOP(=O)([O-])OC[C@H](O)CO
Right side:
- sn-glycero-3-phosphoethanolamine [2-ammonioethyl (2R)-2,3-dihydroxypropyl phosphate zwitterion]: CHEBI:143890; formula C5H14NO6P, charge 0; SMILES [NH3+]CCOP(=O)([O-])OC[C@H](O)CO
- a 2-acyl-sn-glycero-3-phosphocholine [2-acyl-sn-glycero-3-phosphocholine]: CHEBI:57875; formula C9H19NO7PR, charge 0; SMILES [1*]C(=O)O[C@H](CO)COP(=O)([O-])OCC[N+](C)(C)C
Reaction SMILES (left to right): [1*]C(=O)OC[C@@H](O)COP(=O)([O-])OCC[NH3+].C[N+](C)(C)CCOP(=O)([O-])OC[C@H](O)CO>>[NH3+]CCOP(=O)([O-])OC[C@H](O)CO.[1*]C(=O)O[C@H](CO)COP(=O)([O-])OCC[N+](C)(C)C
Status: preliminary, chemically balanced.

Literature: PMID:27758859
